Regulog: GalR - Thermotogales
Species: Thermotogales
Database: RegPrecise 3
Biological process: Galactosides utilization
Effector: Galactose
Regulator family: LacI
Regulator type: Transcription factor
Regulation mode: repressor
Genomes: Thermotoga sp. RQ2 (15 genes); Thermotoga maritima MSB8 (15 genes); Thermotoga neapolitana DSM 4359 (19 genes); Fervidobacterium nodosum Rt17-B1 (8 genes); Thermotoga petrophila RKU-1 (11 genes); Petrotoga mobilis SJ95 (7 genes); Thermotoga lettingae TMO (13 genes); Thermosipho africanus TCF52B (8 genes); Thermotoga naphthophila RKU-10 (6 genes)
Most common sites: ACGGTAACGTTTACGT, ACGTGAACGTTCACGG, CCGTGAACGTTCACGA, CTGTGAACGTTCACGG, ACATAAACGTTCACGG, CCGGTAACGTTACCAA

Regulated gene orthologs, most conserved first:
- galR (Predicted regulator of galactoside utilization, LacI family): 9 of 9 genomes (TRQ2_1618, TM1200, CTN_1371, Fnod_0418, Tpet_1556, Pmob_0832, Tlet_1130, THA_1577, Tnap_1576)
- galT (Galactose-1-phosphate uridylyltransferase (EC 2.7.7.10)): 9 of 9 genomes (TRQ2_1627, TM1191, CTN_1384, Fnod_0416, Tpet_1561, Pmob_0831, Tlet_1103, THA_1580, Tnap_1580)
- galK (Galactokinase (EC 2.7.1.6)): 9 of 9 genomes (TRQ2_1628, TM1190, CTN_1385, Fnod_0415, Tpet_1562, Pmob_0830, Tlet_1104, THA_1581, Tnap_1581)
- lacA (Beta-galactosidase (EC 3.2.1.23), LacA family): 7 of 9 genomes (TRQ2_1623, TM1195, CTN_1379, Fnod_0419, Tpet_1557, Pmob_0829, Tnap_1577)
- lacZ (Beta-galactosidase (EC 3.2.1.23), LacZ family): 7 of 9 genomes (TRQ2_1625, TM1193, CTN_1381, Tpet_1559, Tlet_0915, THA_1578, Tnap_1578)
- galA (Alpha-galactosidase (EC 3.2.1.22)): 6 of 9 genomes (TRQ2_1626, TM1192, CTN_1383, Fnod_0417, Tpet_1560, Tnap_1579)
- ganE (Galactose oligosaccharide ABC transporter, substrate binding periplasmic protein): 5 of 9 genomes (TRQ2_1614, TM1204, CTN_1367, Tpet_1552, Tlet_0910)
- ganF (Galactose oligosaccharide ABC transporter, permease protein): 5 of 9 genomes (TRQ2_1615, TM1203, CTN_1368, Tpet_1553, Tlet_0911)
- ganG (Galactose oligosaccharide ABC transporter, permease protein): 5 of 9 genomes (TRQ2_1616, TM1202, CTN_1369, Tpet_1554, Tlet_0912)
- ganA (Arabinogalactan endo-1,4-beta-galactosidase (EC 3.2.1.89)): 5 of 9 genomes (TRQ2_1617, TM1201, CTN_1370, Tpet_1555, Tlet_0913)
- ltpL (Predicted galactoside ABC transporter, ATP-binding protein 2): 4 of 9 genomes (TRQ2_1624, TM1194, CTN_1380, Tpet_1558)
- ltpE (Predicted galactoside ABC transporter, sugar-binding protein): 3 of 9 genomes (TRQ2_1619, TM1199, CTN_1375)
- ltpF (Predicted galactoside ABC transporter, permease protein 1): 3 of 9 genomes (TRQ2_1620, TM1198, CTN_1376)
- ltpG (Predicted galactoside ABC transporter, permease protein 2): 3 of 9 genomes (TRQ2_1621, TM1197, CTN_1377)
- ltpK (Predicted galactoside ABC transporter, ATP-binding protein 1): 3 of 9 genomes (TRQ2_1622, TM1196, CTN_1378)
- galX (Predicted galactoside ABC transporter type II, sugar-binding protein): 3 of 9 genomes (CTN_1372, Fnod_0626, Tlet_1127)
- galY (Predicted galactoside ABC transporter type II, permease protein 1): 3 of 9 genomes (CTN_1373, Fnod_0627, Tlet_1128)
- galZ (Predicted galactoside ABC transporter type II, permease protein 2): 3 of 9 genomes (CTN_1374, Fnod_0628, Tlet_1129)
- lacE (Predicted lactose ABC transporter, substrate binding protein): 2 of 9 genomes (Pmob_0828, THA_1574)
- lacF (Predicted lactose ABC transporter, permease protein 1): 2 of 9 genomes (Pmob_0827, THA_1575)
- lacG (Predicted lactose ABC transporter, permease protein 2): 2 of 9 genomes (Pmob_0826, THA_1576)
